Reaction: dopamine = tyramine
Not balanced or not checked.
Compounds:
- dopamine (MNXM205; chebi:59905), C8H12NO2, charge 1, SMILES [NH3+]CCC1=CC=C(O)C(O)=C1
- tyramine (MNXM603; chebi:327995), C8H12NO, charge 1, SMILES [NH3+]CCC1=CC=C(O)C=C1

The same reaction in each source database:
- ModelSEED: Tyramine = Dopamine

Names: RXN-9978.c

Source identifiers: ModelSEED rxn25956
MetaNetX MNXR177615
